Caption: The simplified KEGG pathway of gastric cancer (hsa05226) (the red colored nodes represent the targets in the four modules; the original picture came from KEGG database).
Paper: Network Pharmacology-Based Approach to Investigate the Mechanisms of Hedyotis diffusa Willd. in the Treatment of Gastric Cancer. Xinkui Liu, et al. Evid Based Complement Alternat Med. 2018;2018:7802639. PMC5954954, Figure 9
Pathway figure: The simplified KEGG pathway of gastric cancer (hsa05226) (the red colored nodes represent the targets in the four modules; the original picture came from KEGG database)
